MIR130A (Homo sapiens): relations recorded in Comparative Toxicogenomics Database

MIR130A is affected by 5-chloro-7-iodoquinolin-8-ol [PMID 22415087]; Lactic Acid [PMID 30851411]; Resveratrol [PMID 25605016]; arsenite(3-) [PMID 22728250]; benzo[a]pyrene [PMID 22048643, 27901495]; boric acid [PMID 34175401]; decabromodiphenyl ether [PMID 34166751]; formaldehyde [PMID 21147603]; hydrogen peroxide [PMID 26339600]; hydroquinone [PMID 28733890]; paracetamol [PMID 25359176, 28545106]; zinc dichloride [PMID 22415087].